chsy1 (ZFIN:ZDB-GENE-030131-3127)
Organism: Danio rerio
Type: Gene Ontology causal activity model

Annotated activities:
- chsy1 acts causally upstream of or within chondroitin sulfate proteoglycan biosynthetic process [mutant phenotype: PMID 22869369]
- chsy1 acts causally upstream of or within heart morphogenesis [mutant phenotype: PMID 19890913]
- chsy1 acts causally upstream of or within regulation of Notch signaling pathway [mutant phenotype: PMID 21129727]
- chsy1 acts causally upstream of or within cartilage morphogenesis [mutant phenotype: PMID 21129728]
- chsy1 acts causally upstream of or within retina development in camera-type eye [mutant phenotype: PMID 21129727]
- chsy1 acts causally upstream of or within semicircular canal formation [mutant phenotype: PMID 21129728]
- chsy1 acts causally upstream of or within pectoral fin development [mutant phenotype: PMID 21129727]
- chsy1 acts causally upstream of or within retina morphogenesis in camera-type eye [mutant phenotype: PMID 21129728]